bromperidol
Homo sapiens, Comparative Toxicogenomics Database, MeSH C006820

Bromperidol results in decreased activity of protein:
- KCNH2 (PMID 28551711)

Bromperidol results in increased activity of protein:
- NR1I2 (PMID 25455453)

Interactions in context:
- [bromperidol co-treated with Flunitrazepam] results in increased expression of CRP protein (PMID 15298663)
- DRD2 promoter polymorphism affects the susceptibility to bromperidol (PMID 11505224)
